# AR-RNASEL complex

Organism: Homo sapiens
Source: CORUM
Cell line: MDA-MB-453
Purification: coimmunoprecipitation; gst pull down
Reference: PMID 16166078

The androgen receptor (AR) and the interferon-activated RNase L interact in a ligand-dependent manner. In addition, overexpression of RNase L in the presence of interferon reduces androgen-mediated AR transcriptional activity. Conversely, androgens are able to interfere with induction of gene expression by interferon, indicating a functional cross-talk between DHT and interferon signaling.

Subunits (2):
- AR (androgen receptor): Androgen receptor
- RNASEL (ribonuclease L): 2-5A-dependent ribonuclease

Synonyms: AR-RNaseL complex
Functions: nucleus; regulation of DNA-templated transcription; response to testosterone; cellular response to steroid hormone stimulus
Drugs: Using microarray analysis of RNA in MDA-MB-453 cells, it was shown that (the non-FDA approved drug) dihydrotestosterone (DHT) modifies the activity of the AR-RNASEL complex depending on the regulated gene (PMID: 16166078).
